CMP-N-acetylneuraminate biosynthesis I (eukaryotes)

Organism: Homo sapiens
Source: HumanCyc 17.1

Identifier: PWY-6138
Synonyms: CMP-N-acetylneuraminic acid biosynthesis I (eukaryotes); CMP-N-acetylneuraminate biosynthesis I (eukaryotes)
Pathway class: CMP-N-acetylneuraminate Biosynthesis
Evidence: computational, experimental
References: PMID 17448495, 16897172, 15888312

Summary:
General Background Sialic acids are a family of polyhydroxylated α-keto acids that contain nine carbon atoms. Most sialic acids are derivatives of N-acetylneuraminate, or 3-deoxy-D-glycero-D-galacto-non-2-ulopyranosonate (KDN). N-acetylneuraminate is the most common sialic acid in humans (this pathway). Their core structures can be modified at the hydroxyl groups, lactonized, or hydroxylated at the acetamido group, generating many derivatives. CMP-N-glycoloylneuraminate is a derivative of CMP-N-acetyl-β-neuraminate (see pathway CMP-N-glycoloylneuraminate biosynthesis). Reviewed in [PMID 15888312, 16897172]. Sialic acids are usually the terminal sugar residue in the glycan chains of human glycoconjugates (mostly glycoproteins and glycolipids, but also proteoglycans and glycosylphosphatidylinositol anchors). They function in mediating cellular recognition and adhesion events for many important processes such as development, the immune and inflammatory responses, and oncogenesis. About This Pathway N-acetylneuraminate biosynthesis begins with the conversion of UDP-N-acetyl-α-D-glucosamine to N-acetyl-β-D-mannosamine. This reaction involves both an inversion of stereochemistry at C-2 of the sugar moiety and hydrolysis of the glycosidic phosphate bond. N-acetyl-β-D-mannosamine is then phosphorylated to its 6-phosphate derivative. Condensation with phosphoenolpyruvate then forms N-acetyl-β-neuraminate 9-phosphate, a distinctive biosynthetic step. After dephosphorylation to N-acetylneuraminate, CTP is used to generate the activated form of sialic acid, CMP-N-acetyl-β-neuraminate. This step is in contrast to activation of other monosaccharides, the activated forms of which use uridine or guanine dinucleotides. The CMP-activated form is the sialic acid donor for glycoconjugates. Reviewed in [PMID 15888312, 16897172]. N-acetylneuraminate is biosynthesized in the cytosol. However, its CMP derivative, CMP-N-acetyl-β-neuraminate, is formed in the nucleus, enters the cytosol and is then transported into the golgi apparatus by a golgi CMP-sialic acid transporter [PMID 18713811, 16923816, 8755516]. In the golgi lumen CMP-N-acetyl-β-neuraminate serves as a sialic acid donor for sialyltransferases in the formation of glycoconjugates. For examples of sialyltransferases see EC 2.4.99.1 through EC 2.4.99.11. CMP-N-acetyl-β-neuraminate can also be hydroxylated to CMP-N-glycoloylneuraminate by the cytidine monophosphate-N-acetylneuraminate hydroxylase system and transferred to glycoconjugates (as shown in the pathway link). Reviewed in [PMID 15888312, 16897172] and [PMID 18568399]. The first two reactions are catalyzed by a bifunctinal enzyme that catalyzes the rate-limiting steps in sialic acid biosynthesis. The supply of N-acetylneuraminate is regulated through feedback inhibition by CMP-N-acetyl-β-neuraminate [PMID 9305887]. Reviewed in [PMID 15888312, 16897172] and [PMID 18568399].

Reaction steps:
1. H2O + UDP-N-acetyl-α-D-glucosamine => H+ + N-acetyl-α-D-mannosamine + UDP (EC 3.2.1.183)
   enzyme: bifunctional UDP-N-acetylglucosamine 2-epimerase/N-acetylmannosamine kinase, encoded by GNE; located in cytoplasm
2. N-acetyl-D-mannosamine + ATP => ADP + N-acetyl-D-mannosamine-6-phosphate + H+ (EC 2.7.1.60)
   enzyme: N-acetylmannosamine kinase, encoded by GNE; located in cytoplasm; evidence: computational
3. N-acetyl-D-mannosamine-6-phosphate + H2O + phosphoenolpyruvate => phosphate + N-acetyl-β-neuraminate-9-phosphate (EC 2.5.1.57)
   enzyme: N-acetylneuraminate 9-phosphate synthase, encoded by NANS; located in cytoplasm; evidence: experimental, PMID 10749855. Note: Recombinant human enzyme containing a hexahistidine tag and Myc peptide epitope was expressed in Escherichia coli, purified and assayed for activity. Recombinant enzyme was also expressed in Sf9 insect cells and activity was assayed in cell lysates. Additionally, recombinant human enzyme was shown to complement a sialic acid synthase negative Escherichia coli mutant [PMID 10749855]. The recombinant human enzyme expressed in insect cells was shown to use either N-acetyl-D-mannosamine 6-phosphate to produce N-acetyl-β-neuraminate 9-phosphate, or α-D-mannopyranose 6-phosphate to produce 3-deoxy-D-glycero-D-galacto-non-2-ulopyranosonate. However it showed higher activity toward formatin of N-acetyl-β-neuraminate 9-phosphate [PMID 10749855]. The mechanism of this condensation reaction remains to be completely elucidated, although possible mechanisms have been considered that involve either C-O, or P-O bond cleavage (reviewed in [PMID 15888312]). The subunit structure of the human enzyme has not been determined. The rat N-acetylneuraminate 9-phosphate synthase was shown to be a homodimer [PMID 11886839]. This enzyme catalyzes a critical reaction in sialic acid biosynthesis, the condensation of phosphoenolpyruvate with N-acetyl-D-mannosamine 6-phosphate. Unlike the bacterial enzyme that uses N-acetyl-β-D-mannosamine as substrate, the animal enzyme uses the 6-phosphorylated derivative to produce N-acetyl-β-neuraminate 9-phosphate (see pathways CMP-N-acetylneuraminate biosynthesis I (eukaryotes) and CMP-N-acetylneuraminate biosynthesis II (bacteria)). A key difference also exists in the human (this enzyme) versus rat N-acetylneuraminate 9-phosphate synthase and mouse MONOMER-14514 enzymes. The human enzyme can also utilize α-D-mannopyranose 6-phosphate to produce 2-keto-3-deoxy-D-glycero-D-galacto-nononate-9-phosphate in this reaction (see pathway CMP-2-keto-3-deoxy-D-glycero-D-galacto-nononate biosynthesis), whereas the rodent enzymes cannot (reviewed in [PMID 15888312]). Mutagenesis studies of the recombinant human enzyme revealed that a single mutation resulting in substitution of Thr for Met at position 42 eliminated the 2-keto-3-deoxy-D-glycero-D-galacto-nononate-9-phosphate synthase activity without affecting N-acetyl-β-neuraminate 9-phosphate synthase activity [PMID 16503877].
4. H2O + N-acetyl-β-neuraminate-9-phosphate => N-acetyl-β-neuraminate + phosphate (EC 3.1.3.29)
   enzyme: N-acetylneuraminate-9-phosphate phosphatase, encoded by NANP; cofactors: Mg2+; inhibited by Ca2+, vanadate, N-acetylneuraminate; evidence: experimental, PMID 16237198. Note: In addition to N-acetyl-β-neuraminate 9-phosphate the enzyme dephosphorylated a variety of other compounds, but with a catalytic efficiency 200 to 10,000-fold lower. The activity was dependent upon Mg2+ and inhibited by Ca2+ in a manner competitive with Mg2+ [PMID 16237198]. The subunit structure of this enzyme has not been determined. In pathway CMP-N-acetylneuraminate biosynthesis I (eukaryotes) the N-acetyl-β-neuraminate 9-phosphate formed is dephosphorylated by a specific phosphatase. This phosphatase was partially purified from rat liver. It was identified as belonging to the haloacid dehalogenase family that comprises a distinct series of phosphatases. These enzymes are inhibited by vanadate, are dependent on Mg2+ for activity, and are inhibited by Ca2+ [PMID 16237198]. The the human ortholog was cloned, overexpressed in Escherichia coli as a polyHis tagged fusion protein, and purified to homogeneity [PMID 16237198]. This phosphatase has been shown to be present in the cytosol of rat liver and a variety of other tissues [PMID 6093772].
5. N-acetyl-β-neuraminate + CTP => diphosphate + CMP-N-acetyl-β-neuraminate (EC 2.7.7.43)
   enzyme: N-acylneuraminate cytidylyltransferase, encoded by CMAS

Genes (4): GNE, NANS, NANP, CMAS
